AT3G43840, 3-oxo-5-alpha-steroid 4-dehydrogenase family protein (Arabidopsis thaliana)
============================================================

Lipid-related gene in the LIPID MAPS Proteome Database (LMP009715). Gene ID 823497. UniProt Q9LZG4.

GO function: oxidoreductase activity, acting on the CH-CH group of donors (IEA)
GO process: lipid metabolic process (IEA)
GO component: cytoplasm (IEA); integral component of membrane (IEA)
Domains: 3-oxo-5-alpha-steroid 4-dehydrogenase, C-terminal